SETD5 (Homo sapiens): relations recorded in Comparative Toxicogenomics Database
Pathway Commons computed the links between genes from records about chemicals. Many just mean that two genes share a chemical or a treatment in the cited papers.

SETD5 has its expression controlled by INS [PMID 28628672]; NOG [PMID 27188386].
SETD5 is affected by (-)-demecolcine [PMID 23649840]; 17beta-estradiol [PMID 32030086]; 3-isobutyl-1-methyl-7H-xanthine [PMID 28628672]; 4,4'-sulfonyldiphenol [PMID 28628672]; 5-fluorouracil [PMID 16584549]; CD437 [PMID 12958071]; Delta(9)-tetrahydrocannabinol [PMID 29691375]; FR900359 [PMID 37730182]; N(alpha)-methyl-L-tryptophan [PMID 31054353]; Salinomycin [PMID 19682730]; aflatoxin B1 [PMID 27153756]; aristolochic acid A [PMID 33212167]; benzene [PMID 19162166]; benzo[a]pyrene [PMID 20106945, 21632981, 22316170]; benzo[a]pyrene diol epoxide I [PMID 19150397]; berberine [PMID 27311644]; bisphenol A [PMID 31601247, 32030086, 32387340]; bisphenol F [PMID 28628672]; cadmium atom [PMID 35301059]; caffeine [PMID 35688186]; cisplatin [PMID 27594783]; copper(II) sulfate [PMID 19549813]; coumarin [PMID 35688186]; cyclosporin A [PMID 20106945, 27989131]; dexamethasone [PMID 28628672].
SETD5 is affected by dicrotophos [PMID 28302478]; disodium selenite [PMID 18175754]; dorsomorphin [PMID 27188386]; doxorubicin [PMID 29803840]; folic acid [PMID 21867686]; formaldehyde [PMID 20655997]; fulvestrant [PMID 31601247]; indometacin [PMID 28628672]; irinotecan [PMID 18927307]; lead(0) [PMID 19921347]; methylmercury chloride [PMID 28001369]; methylparaben [PMID 31745603]; naphthoquinone [PMID 23811387]; polychlorobiphenyl [PMID 21334430]; quercetin [PMID 21632981]; sunitinib [PMID 31533062]; trichostatin A [PMID 24935251, 26272509, 27188386]; valproic acid [PMID 23179753, 24383497, 25192806, 27188386, 29154799].